adenosylmethionine decarboxylase (S-adenosylmethionine decarboxylase proenzyme, speD, UniProt B7V612)

Organism: Pseudomonas aeruginosa LESB58
EC: 4.1.1.50
Copies in the complex: 8

Function
Catalyzes the decarboxylation of S-adenosylmethionine to S-adenosylmethioninamine (dcAdoMet), the propylamine donor required for the synthesis of the polyamines spermine and spermidine from the diamine putrescine.

Reactions catalysed
S-Adenosylmethionine + Hydrogen Ion => Carbon dioxide + S-Adenosylmethioninamine
S-Adenosylmethionine + Hydrogen Ion => Decarboxy-SAM + Carbon dioxide